# Cyclooxygenase
Class: enzyme

Members:
COX-1: PTGS1 (prostaglandin-endoperoxide synthase 1)
COX-2: PTGS2 (prostaglandin-endoperoxide synthase 2)